Synthetic pathway of compounds (1–5)
Synthesis of Certain Pyrimidine Derivatives as Antimicrobial Agents and Anti-Inflammatory Agents. Mosaad S. Mohamed, et al. Molecules. 2010 Mar;15(3):1882-1890. PMC6257238, S1
